COBLL1
Organism: Homo sapiens
Identifier: Q53SF7
Protein name: Cordon-bleu protein-like 1

Regulation collected from pathway and interaction resources:
Signalling regulators without a cited paper, each acts on COBLL1: AURKB [PhosphoSite]
E2F4 (Transcription factor E2F4) regulates transcription of COBLL1 [HTRIdb; PMID 17531812]
Phosphorylation at Ser876 by AURKB [PhosphoSite]
Phosphorylation at Ser914 by AURKB [PhosphoSite]
Binding partners, no direction known: PACSIN1 [HINT, IntAct, SPIKE; PMID 33961781, 20936779]

Intercellular roles and location: intracellular